Sphingomyelin and ceramide metabolism (salvage of sphingomyelin)

Organism: Cryptosporidium hominis TU502
Source: Library of Apicomplexan Metabolic Pathways (LAMP)

Enzymes:
- 3-dehydrosphinganine reductase; EC Number: 1.1.1.102; Gene id: Absent
- Oxidoreductase; EC Number: 1.14.-.-; Gene id: Absent
- Sphingosine N-acyltransferase; EC Number: 2.3.1.24; Gene id: Absent
- Serine C-palmitoyltransferase; EC Number: 2.3.1.50; Gene id: Absent
- Ceramide glucosyltransferase; EC Number: 2.4.1.80; Gene id: Chro.50175
- UTP-glucose-1-phosphate uridylyltransferase; EC Number: 2.7.7.9; Gene id: Chro.40100
- Sphingomyelin phosphodiesterase; EC Number: 3.1.4.12; Gene id: Chro.60267
- Long-chain-fatty-acid-CoA ligase; EC Number: 6.2.1.3; Gene id: Chro.30084
- Long-chain-fatty-acid-CoA ligase; EC Number: 6.2.1.3; Gene id: Chro.40386
- Long-chain-fatty-acid-CoA ligase; EC Number: 6.2.1.3; Gene id: Chro.50052
- Neutral-sphingomyelinase activator; EC Number: none; Gene id: Chro.40385
- Glycolipid transfer protein; EC Number: none; Gene id: Chro.50017

Sphingolipids are a class of lipids which possesses sphingoid bases such as sphingosine as backbone. Like other membrane phospholipids, sphingolipids are ampipathic possessing hydrophilic heads and hydrophobic tails. Sphingolipids are important in various cell signalling processes as first and second messengers including cell proliferation, differentiation and apoptosis in higher eukaryotes. They are also important constituents of lipid rafts of cell membranes. The simplest sphingolipid is ceramide which has very limited hydrophilicity as it only has 2 hydroxyl groups and no other polar groups are present. In addition to its role in signalling processes, it is also the precursor for the biosynthesis of other complex sphingolipids [1]. Animals possess two different types of these complex sphingolipids, which are sphiongophospholipids and glycosphingolipids respectively. The main sphingophospholipid in mammals is sphingomyelin. Sphingomyelin possesses a phosphocholine group attached to the ceramide backbone. The glycosphingolipids are molecules which have sugar residues attached to the ceramide backbone. The three different types of glycosphingolipids are cerebrosides (1 sugar moiety attached to hydroxyl-group in ceramide), globosides (more than 1 sugar groups attached to ceramide) and gangliosides (at least 1 N-acetylneuraminic acid residue is attached to the sugar chain). In contrast to animals, inositol phosphorylceramide is generated from ceramide in plants, fungi and kinetoplastids such as Trypanosoma and Leishmania [2].
The apicomplexan parasites Plasmodium falciparum and Toxoplasma gondii can de novo synthesise sphingomyelin and glucosylceramide. In addition, they also utilise ceramide derived from host sphingolipids via the action of the enzyme sphingomyelinase (sphingomyelin phosphodiesterase). There are biochemical evidences available for P. falciparum to suggest the importance of both de novo synthesis [3, 4] and salvage [4, 5] mechanisms. The depletion of glucosylceramides and inhibition of intra-erythrocyte parasite growth with ceramide glucosyltransferase (glucosylceramide synthase) inhibitor threo-PPMP in P. falciparum suggests the importance of glucosylceramide synthesis [6].
The analysis of Cryptosporidium muris genome shows that it possesses the enzymes for the de novo synthesis of ceramide. The sphingolipid desaturase, the oxidoreductase enzyme in the ceramide synthesis is missing in the gene models as in P. falciparum. Although the enzymes for ceramide and glucosylceramide synthesis are present, the enzymes which catalyse synthesis of sphingomyelin from ceramide such as sphingomyelin synthase and ceramide cholinephosphotransferase are absent in C. muris. The enzyme sphingomyelinase catalysing salvage of host sphingomyelin into ceramide is also present. This suggests that C. muris can only acquire sphingomyelin from host and cannot synthesise de novo. In contrast, the Cryptosporidium species that infect the epithelial cells of small intestine such as C. parvum and C. hominis do not possess the enzymes for the de novo synthesis of ceramide from fatty acids. They possess sphingomyelinase and glucosylceramide synthase enzymes suggesting the ability to salvage host sphingomyelin and convert them to ceramide and glucosylceramide. This suggests that inhibition of the enzyme glucosylceramide is a potential drug target for Cryptosporidium infections.

Sources and fates of metabolites:
- substrate Glucose-1P, from Glycolysis
- product Choline phosphate, used in Phosphatidylcholine metabolism
- substrate Sphingomyelin, from Host
- product Glucosylceramide, used in Membranes
